# hsa-miR-509-3-5p

Organism: Homo sapiens
Source: miRTarBase
Content: experimentally tested microRNA to target interactions; genes are those of the organism named

Repressed targets with strong evidence (3):
- FOXM1 (forkhead box M1): Luciferase reporter assay (site CUGCAGU, GUUGGU); PMID 27035590
- PLK1 (polo like kinase 1): , Luciferase reporter assay, qRT-PCR, Western blot; PMID 27498003
- PODXL (podocalyxin like): Immunohistochemistry, In situ hybridization, Luciferase reporter assay, qRT-PCR, Western blot; PMID 28432273

Weak evidence from HITS-CLIP, PMID 19536157 (4):
- NOA1 (nitric oxide associated 1)
- NPAS1 (neuronal PAS domain protein 1)
- PHF12 (PHD finger protein 12)
- SLC4A2 (solute carrier family 4 member 2)

Weak evidence from HITS-CLIP, PMID 21572407 (2):
- SLC16A10 (solute carrier family 16 member 10)
- XPO5 (exportin 5)

Weak evidence from HITS-CLIP, PMID 23313552 (6):
- BTG1 (BTG anti-proliferation factor 1)
- IL6R (interleukin 6 receptor)
- KIAA1143 (KIAA1143)
- LACTB (lactamase beta)
- MRPS25 (mitochondrial ribosomal protein S25)
- SLC6A4 (solute carrier family 6 member 4)

Weak evidence from HITS-CLIP, PMID 23824327 (21):
BACH2, BDP1, CEP43, CEP89, CKAP4, DRAXIN, GLUL, IBA57, LAX1, LY6G6E, MIS18A, NHLRC2, PANK3, PIKFYVE, SEMA3E, SMOC2, TACO1, TCERG1, TECPR1, VPS8, ZNF483

Weak evidence from HITS-CLIP, PMID 28735896 (2):
RGS2, UQCRFS1

Weak evidence from PAR-CLIP, PMID 21572407 (15):
CREBZF, CRK, G3BP1, GPC4, HIF1A, LCOR, NUMB, PLIN5, PNRC2, RUFY2, SLC25A45, SLC35F5, SRSF9, TMEM63A, ZBTB24

Weak evidence from PAR-CLIP, PMID 22012620 (6):
- CYP27C1 (cytochrome P450 family 27 subfamily C member 1)
- MPDU1 (mannose-P-dolichol utilization defect 1)
- SNRPD3 (small nuclear ribonucleoprotein D3 polypeptide)
- UBE2D4 (ubiquitin conjugating enzyme E2 D4)
- MLEC (malectin)
- ESYT2 (extended synaptotagmin 2)

Weak evidence from PAR-CLIP, PMID 22100165 (4):
LINC00598 SRSF11 RMND5A HSD17B12

Weak evidence from PAR-CLIP, PMID 22291592 (1):
- PADI2 (peptidyl arginine deiminase 2)

Weak evidence from PAR-CLIP, PMID 23446348 (5):
- TCF7L2 (transcription factor 7 like 2)
- GHITM (growth hormone inducible transmembrane protein)
- ID2 (inhibitor of DNA binding 2)
- RAB11B (RAB11B, member RAS oncogene family)
- SFTPB (surfactant protein B)

Weak evidence from PAR-CLIP, PMID 23592263 (14):
- ACBD3 (acyl-CoA binding domain containing 3)
- COPS7B (COP9 signalosome subunit 7B)
- ENPP5 (ectonucleotide pyrophosphatase/phosphodiesterase family member 5)
- HBP1 (HMG-box transcription factor 1)
- MTRF1L (mitochondrial translation release factor 1 like)
- POFUT1 (protein O-fucosyltransferase 1)
- RAB5B (RAB5B, member RAS oncogene family)
- RNF111 (ring finger protein 111)
- RNF38 (ring finger protein 38)
- RXRB (retinoid X receptor beta)
- THBS1 (thrombospondin 1)
- THEM6 (thioesterase superfamily member 6)
- TMPPE (transmembrane protein with metallophosphoesterase domain)
- VGLL4 (vestigial like family member 4)

Weak evidence from PAR-CLIP, PMID 24398324 (1):
TP53INP1

Weak evidence from PAR-CLIP, PMID 26701625 (13):
CRP, HMGA2, PHF1, LRRC58, ABL1, RALBP1, PDP1, NCS1, PPL, SOCS7, KCNH2, ZNF221, PLCG1

Weak evidence from PAR-CLIP, PMID 27292025 (7):
CDKN1A COTL1 LRPAP1 MTX3 OSTM1 PPIA TOR4A
